Pfkfb4 (MGI:MGI:2687284)
GO-CAM causal activity model. Organism: Mus musculus.

Annotated activities:
- Pfkfb4 has 6-phosphofructo-2-kinase activity [sequence orthology: GO_REF:0000008]